GRB2: innate immunity interactions
Curated in InnateDB. Organism: Homo sapiens.

- CTTN physically associates with GRB2 (physical association). coimmunoprecipitation, epithelial cell, carcinoma cell line, PMID 11439336
- ERRFI1 physically associates with GRB2 (physical association). coimmunoprecipitation, epithelial cell, embryonic kidney cell line, PMID 21988832
- MS4A2 physically associates with GRB2 (physical association). pull down, basophilic leukemia cell, PMID 8910399
- Phosphorylated Cd28 physically associates with GRB2 (physical association). pull down, T cell, T-lymphocyte cell line, PMID 9256472